Fatty acid biosynthesis in Papiliotrema laurentii
Subsystem of papla-GEM, a genome-scale metabolic model of Papiliotrema laurentii. It holds 4 reactions and 4 genes.

reaction | equation | compartment | EC | gene rule | PMID
acetyl-Coa carboxylase | acetyl-CoA + ATP + bicarbonate -> ADP + H+ + malonyl-CoA + phosphate | mitochondrion | 6.3.4.14, 6.4.1.2 | PAPLA_05972 | -
acetyl-CoA carboxylase, reaction | acetyl-CoA + ATP + bicarbonate -> ADP + H+ + malonyl-CoA + phosphate | cytoplasm | 6.3.4.14 | PAPLA_00589 and PAPLA_05972 | -
fatty-acyl-CoA synthase (n-C16:0CoA) | acetyl-CoA + 21 H+ + 7 malonyl-CoA + 14 NADPH -> 7 CO2 + 7 CoA + 7 H2O + 14 NADP(+) + palmitoyl-CoA | cytoplasm | 2.3.1.86 | (PAPLA_00121 and PAPLA_00120) or PAPLA_00121 | -
fatty-acyl-CoA synthase (n-C18:0CoA) | acetyl-CoA + 24 H+ + 8 malonyl-CoA + 16 NADPH -> 8 CO2 + 8 CoA + 8 H2O + 16 NADP(+) + stearoyl-CoA | cytoplasm | 2.3.1.86 | (PAPLA_00121 and PAPLA_00120) or PAPLA_00121 | -

Genes: PAPLA_05972, PAPLA_00589, PAPLA_00121, PAPLA_00120